Steroid biosynthesis in Mesocricetus auratus (Golden hamster)

Class: Steroid biosynthesis

Member: Cytochrome P450 11B2, mitochondrial, gene CYP11B2, UniProt Q64658, EC 1.14.15.5, 1.14.15.4
  a steroid + 2 reduced [adrenodoxin] + O2 + 2 H(+) => an 11beta-hydroxysteroid + 2 oxidized [adrenodoxin] + H2O [RHEA:15629]
  21-hydroxyprogesterone + 2 reduced [adrenodoxin] + O2 + 2 H(+) => corticosterone + 2 oxidized [adrenodoxin] + H2O [RHEA:46104]
  corticosterone + 2 reduced [adrenodoxin] + O2 + 2 H(+) => 18-hydroxycorticosterone + 2 oxidized [adrenodoxin] + H2O [RHEA:11872]
  18-hydroxycorticosterone + 2 reduced [adrenodoxin] + O2 + 2 H(+) => aldosterone + 2 oxidized [adrenodoxin] + 2 H2O [RHEA:50792]
  11-deoxycortisol + 2 reduced [adrenodoxin] + O2 + 2 H(+) => cortisol + 2 oxidized [adrenodoxin] + H2O [RHEA:46100]
  21-hydroxyprogesterone + 2 reduced [adrenodoxin] + O2 + 2 H(+) => 18-hydroxy-11-deoxycorticosterone + 2 oxidized [adrenodoxin] + H2O [RHEA:76151]
  cortisol + 2 reduced [adrenodoxin] + O2 + 2 H(+) => 18-hydroxycortisol + 2 oxidized [adrenodoxin] + H2O [RHEA:76019]
  18-hydroxycortisol + 2 reduced [adrenodoxin] + O2 + 2 H(+) => 18-oxocortisol + 2 oxidized [adrenodoxin] + 2 H2O [RHEA:76023]
  testosterone + 2 reduced [adrenodoxin] + O2 + 2 H(+) => 11beta,17beta-dihydroxyandrost-4-ene-3-one + 2 oxidized [adrenodoxin] + H2O [RHEA:86455]
  progesterone + 2 reduced [adrenodoxin] + O2 + 2 H(+) => 11beta-hydroxyprogesterone + 2 oxidized [adrenodoxin] + H2O [RHEA:84067]
  Cofactors: heme
  Location: Mitochondrion inner membrane; Peripheral membrane protein
  Function: A cytochrome P450 monooxygenase that catalyzes the biosynthesis of aldosterone, the main mineralocorticoid in the human body responsible for salt and water homeostasis, thus involved in blood pressure regulation, arterial hypertension, and the development of heart failure. Catalyzes three sequential oxidative reactions of 11-deoxycorticosterone (21-hydroxyprogesterone), namely 11-beta hydroxylation, followed by two successive oxidations at C18 yielding 18-hydroxy and then 18-oxo intermediates (that would not leave the enzyme active site during the consecutive hydroxylation reactions), ending with the formation of aldosterone. Can also produce 18-hydroxycortisol and 18-oxocortisol, derived from successive oxidations of cortisol at C18, normally found at very low levels, but significantly increased in primary aldosteronism, the most common form of secondary hypertension. Mechanistically, uses molecular oxygen inserting one oxygen atom into a substrate and reducing the second into a water molecule. Two electrons are provided by NADPH via a two-protein mitochondrial transfer system comprising flavoprotein FDXR (adrenodoxin/ferredoxin reductase) and nonheme iron-sulfur protein FDX1 or FDX2 (adrenodoxin/ferredoxin).Besides its role in the biosynthesis of mineralocorticoids and glucocorticoids, it can also participate in the androgen metabolic pathway, converting testosterone (17beta-hydroxy-4-androsten-3-one) to 11beta,17beta-dihydroxyandrost-4-ene-3-one. Can also use progesterone as substrate.
  Evidence for the pathway: by similarity
